Tetracenomycin F1 (cpd09120) in ModelSEED biochemistry

formula C20H12O7, charge -2, mass 365.0; SMILES Cc1c(C(=O)[O-])c(O)cc2cc3cc4cc(O)cc(O)c4c([O-])c3c(O)c12; InChIKey GOGQHAYUQKLYEK-UHFFFAOYSA-L

Synonyms: 3,8,10,12-tetrahydroxy-1-methyl-11-oxo-6,11-dihydrotetracene-2-carboxylate; Tcm F1

KEGG C12367; MetaCyc CPD-14353; ChEBI 74931

Formed in:
- Tetracenomycin F2 => H2O + Tetracenomycin F1 (rxn04531)
- Decarboxytetracenomycin F1 => Tetracenomycin F1 (rxn07145)
- Tcm F2 => H2O + Tetracenomycin F1 (rxn46842, EC 4.2.1.154)
- tetracenomycin F2 => H2O + Tetracenomycin F1 (rxn50893)
Consumed in:
- Tetracenomycin F1 <=> Tetracenomycin D3 (rxn04532)
- Tetracenomycin F1 <=> Tetracenomycin F1 methylester (rxn04538)
- H+ + Tetracenomycin F1 <=> CO2 + Decarboxytetracenomycin F1 (rxn04539)
- Tetracenomycin F1 => Elloramycin A (rxn04540)
- O2 + H+ + Tetracenomycin F1 => H2O + Tetracenomycin D3 (rxn39761, EC 1.13.12.21)